Relations of Homo sapiens MIR6512 in Comparative Toxicogenomics Database, through Pathway Commons

MIR6512 is affected by chromium(6+) [PMID 35101437]; sodium arsenite [PMID 34032870].